Organism: Enterococcus faecalis (strain ATCC 700802 / V583)

Member: Galactokinase, gene galK (EF_1069), UniProt Q836P0, EC 2.7.1.6
  alpha-D-galactose + ATP = alpha-D-galactose 1-phosphate + ADP + H(+) [RHEA:13553]
  Location: Cytoplasm
  Function: Catalyzes the transfer of the gamma-phosphate of ATP to D-galactose to form alpha-D-galactose-1-phosphate (Gal-1-P).
  Evidence for the pathway: by sequence model
Member: Galactose-1-phosphate uridylyltransferase, gene galT (EF_1071), UniProt Q836N8, EC 2.7.7.12
  alpha-D-galactose 1-phosphate + UDP-alpha-D-glucose = alpha-D-glucose 1-phosphate + UDP-alpha-D-galactose [RHEA:13989]
  Location: Cytoplasm
  Evidence for the pathway: by sequence model

Pathway: galactose metabolism (carbohydrate metabolism) in Enterococcus faecalis (strain ATCC 700802 / V583).
